Pathway: thiamine diphosphate biosynthesis
Organism: Pyrococcus abyssi (strain GE5 / Orsay)

Class: Cofactor biosynthesis

Member: Thiamine thiazole synthase, gene thi4 (PYRAB07910), UniProt Q9V0J8, EC 2.4.2.59
  hydrogen sulfide + glycine + NAD(+) = ADP-5-ethyl-4-methylthiazole-2-carboxylate + nicotinamide + 3 H2O + H(+) [RHEA:55704]
  Cofactors: Fe(2+)
  Evidence for the pathway: by sequence model
Member: Phosphomethylpyrimidine synthase, gene thiC (PYRAB06610), UniProt Q9V0X8, EC 4.1.99.17
  5-amino-1-(5-phospho-beta-D-ribosyl)imidazole + S-adenosyl-L-methionine = 4-amino-2-methyl-5-(phosphooxymethyl)pyrimidine + CO + 5'-deoxyadenosine + formate + L-methionine + 3 H(+) [RHEA:24840]
  Cofactors: [4Fe-4S] cluster
  Function: Catalyzes the synthesis of the hydroxymethylpyrimidine phosphate (HMP-P) moiety of thiamine from aminoimidazole ribotide (AIR) in a radical S-adenosyl-L-methionine (SAM)-dependent reaction.
  Evidence for the pathway: by sequence model

Sub-pathway: 4-methyl-5-(2-phosphoethyl)-thiazole from 5-(2-hydroxyethyl)-4-methylthiazole
Step 1 of 1: Hydroxyethylthiazole kinase, gene thiM (PYRAB10910), UniProt Q9UZQ4, EC 2.7.1.50
  5-(2-hydroxyethyl)-4-methylthiazole + ATP = 4-methyl-5-(2-phosphooxyethyl)-thiazole + ADP + H(+) [RHEA:24212]
  Cofactors: Mg(2+)
  Function: Catalyzes the phosphorylation of the hydroxyl group of 4-methyl-5-beta-hydroxyethylthiazole (THZ).
  Evidence for the pathway: by sequence model

Sub-pathway: thiamine phosphate from 4-amino-2-methyl-5-diphosphomethylpyrimidine and 4-methyl-5-(2-phosphoethyl)-thiazole
Step 1 of 1: Thiamine-phosphate synthase, gene thiE (PYRAB10900), UniProt Q9UZQ5, EC 2.5.1.3
  2-[(2R,5Z)-2-carboxy-4-methylthiazol-5(2H)-ylidene]ethyl phosphate + 4-amino-2-methyl-5-(diphosphooxymethyl)pyrimidine + 2 H(+) = thiamine phosphate + CO2 + diphosphate [RHEA:47844]
  2-(2-carboxy-4-methylthiazol-5-yl)ethyl phosphate + 4-amino-2-methyl-5-(diphosphooxymethyl)pyrimidine + 2 H(+) = thiamine phosphate + CO2 + diphosphate [RHEA:47848]
  4-methyl-5-(2-phosphooxyethyl)-thiazole + 4-amino-2-methyl-5-(diphosphooxymethyl)pyrimidine + H(+) = thiamine phosphate + diphosphate [RHEA:22328]
  Cofactors: Mg(2+)
  Function: Condenses 4-methyl-5-(beta-hydroxyethyl)thiazole monophosphate (THZ-P) and 2-methyl-4-amino-5-hydroxymethyl pyrimidine pyrophosphate (HMP-PP) to form thiamine monophosphate (TMP).
  Evidence for the pathway: by sequence model

Sub-pathway: thiamine diphosphate from thiamine phosphate
Step 1 of 1: Thiamine-monophosphate kinase, gene thiL (PYRAB03890), UniProt Q9V1N8, EC 2.7.4.16
  thiamine phosphate + ATP = thiamine diphosphate + ADP [RHEA:15913]
  Evidence for the pathway: by sequence model
